MNXR183441: tRNA(Phe)-N1-methylguanine,pyruvate acetaldehyde-lyase [tRNA(Phe)-4-demethylwyosine-forming, decarboxylating, dehydrating]

Reaction: 4-Demethylwyosine in tRNA(Phe) + 5'-deoxyadenosine + CO2 + L-methionine + H2O = S-adenosyl-L-methionine + pyruvate + rRNA containing N1-methylguanine
Not balanced or not checked.
EC numbers: 4.1.3.44 (tRNA 4-demethylwyosine synthase (AdoMet-dependent))

The same reaction in each source database:
- ModelSEED rxn40321 (tRNA(Phe)-N1-methylguanine,pyruvate acetaldehyde-lyase [tRNA(Phe)-4-demethylwyosine-forming, decarboxylating, dehydrating]): S-Adenosyl-L-methionine + Pyruvate + rRNA containing N1-methylguanine = H2O + CO2 + L-Methionine + 5'-Deoxyadenosine + 4-Demethylwyosine in tRNA(Phe)
